Organism: Escherichia coli K-12 MG1655
EC: 4.1.1.15
General function: Involved in glutamate decarboxylase activity
Specific function: Converts glutamate to gamma-aminobutyrate (GABA), consuming one intracellular proton in the reaction. The gad system helps to maintain a near-neutral intracellular pH when cells are exposed to extremely acidic conditions. The ability to survive transit through the acidic conditions of the stomach is essential for successful colonization of the mammalian host by commensal and pathogenic bacteria

Reactions
Cysteic acid => Taurine + Carbon dioxide

Metabolites
3-Sulfinoalanine; 4-(Glutamylamino) butanoate; Aminoadipic acid; beta-Alanine; Carbon dioxide; Cysteic acid; gamma-Aminobutyric acid; Hydrogen ion; Hypotaurine; L-Aspartic acid; L-Glutamate; Taurine

Gene Ontology
Function: binding; carbon-carbon lyase activity; carboxy-lyase activity; catalytic activity; cofactor binding; glutamate decarboxylase activity; lyase activity; pyridoxal phosphate binding
Process: carboxylic acid metabolic process; cellular amino acid and derivative metabolic process; cellular amino acid metabolic process; cellular metabolic process; glutamate metabolic process; glutamine family amino acid metabolic process; metabolic process; organic acid metabolic process; oxoacid metabolic process

References
PMID 9278503, PMID 10383761, PMID 16738553, PMID 9298646, PMID 12940989, PMID 12446650, PMID 1740158, PMID 12399493, PMID 12694615, PMID 1522060, PMID 8041620, PMID 11976288, PMID 12867478, PMID 7764225

Protein: Glutamate decarboxylase alpha (gadA, b3517, UniProt P69908); also called GAD-alpha